microRNA: hsa-miR-6846-5p
Species: Homo sapiens
Database: miRTarBase
Content: experimentally tested microRNA to target interactions; genes are those of the organism named

Weak evidence from HITS-CLIP, PMID 19536157 (1):
MAPK8IP2

Weak evidence from HITS-CLIP, PMID 23313552 (3):
ATP6AP1, FNDC3B, MICB

Weak evidence from HITS-CLIP, PMID 23824327 (7):
- CNBP (CCHC-type zinc finger nucleic acid binding protein)
- ARPC1B (actin related protein 2/3 complex subunit 1B)
- ARHGAP18 (Rho GTPase activating protein 18)
- UBE2D4 (ubiquitin conjugating enzyme E2 D4)
- SLC35E2A (solute carrier family 35 member E2A (pseudogene))
- FAM151B (family with sequence similarity 151 member B)
- SHISA2 (shisa family member 2)

Weak evidence from HITS-CLIP, PMID 24906430 (1):
- THRA (thyroid hormone receptor alpha)

Weak evidence from HITS-CLIP, PMID 28735896 (3):
ANKLE1, MRNIP, TRAF3

Weak evidence from PAR-CLIP, PMID 20371350 (2):
ROBO4, CCDC71L

Weak evidence from PAR-CLIP, PMID 21572407 (2):
ENTPD5 TJAP1

Weak evidence from PAR-CLIP, PMID 22012620 (5):
ARGFX, BCL7A, SERF1A, SERF1B, TPD52L3

Weak evidence from PAR-CLIP, PMID 22100165 (3):
- HMCN1 (hemicentin 1)
- PRELP (proline and arginine rich end leucine rich repeat protein)
- CBARP (CACN subunit beta associated regulatory protein)

Weak evidence from PAR-CLIP, PMID 23446348 (2):
- RRP7A (ribosomal RNA processing 7 homolog A)
- E2F1 (E2F transcription factor 1)

Weak evidence from PAR-CLIP, PMID 23592263 (37):
ABCC5, APEX1, CALR, CD55, COX10, CS, DDX39B, EIF5AL1, FARSA, FEM1A, GNB2, GPAT4, GPATCH3, HDGF, HMGA1, KHSRP, MARK2, MEN1, MIDN, MSN, MTHFSD, MYH11, NACC1, PDE4A, PPP1R11,
PRR12, SIK1, SIX5, SRCIN1, STEAP3, STMN3, TBC1D28, THSD4, TMEM109, TXLNA, VPS37C, ZBTB7A

Weak evidence from PAR-CLIP, PMID 24398324 (1):
- SLC10A7 (solute carrier family 10 member 7)

Weak evidence from PAR-CLIP, PMID 26701625 (29):
ACVRL1 CALM3 CBX6 CLU COLGALT1 CTXN1 DCAKD DPM2 EFNB1 FBRS FSCN1 G6PD HS6ST1 NACC2 NCKAP5L NFIC POLR2F PRSS8 RNF185 RPL28 SARS1 SBF1 SMOX SOCS7 STX1A
TFAP4 WBP2 WDR45B ZC3H7B

Weak evidence from PAR-CLIP, PMID 27292025 (5):
- SLC10A3 (solute carrier family 10 member 3)
- RAPGEF1 (Rap guanine nucleotide exchange factor 1)
- GDE1 (glycerophosphodiester phosphodiesterase 1)
- ERCC1 (ERCC excision repair 1, endonuclease non-catalytic subunit)
- G6PC3 (glucose-6-phosphatase catalytic subunit 3)
